Reaction: H(+) (MNXM1) + 2',7-dihydroxy-4',5'-methylenedioxyisoflavone (MNXM6059) + NADPH (MNXM738702) = (-)-Sophorol (MNXM5353) + NADP(+) (MNXM5)
Mass and charge balanced.
Compounds:
- H(+) (MNXM1; mnx:PROTON), H, charge 1, SMILES [H+]
- 2',7-dihydroxy-4',5'-methylenedioxyisoflavone (MNXM6059; chebi:80393), C16H10O6, charge 0, SMILES O=C1C2=CC=C(O)C=C2OC=C1C1=C(O)C=C2OCOC2=C1
- NADPH (MNXM738702; chebi:57783), C21H26N7O17P3, charge -4, SMILES NC(=O)C1=CN([C@@H]2O[C@H](COP(=O)([O-])OP(=O)([O-])OC[C@H]3O[C@@H](N4C=NC5=C4N=CN=C5N)[C@H](OP(=O)([O-])[O-])[C@@H]3O)[C@@H](O)[C@H]2O)C=CC1
- (-)-Sophorol (MNXM5353; chebi:80395), C16H12O6, charge 0, SMILES O=C1C2=CC=C(O)C=C2OC[C@H]1C1=C(O)C=C2OCOC2=C1
- NADP(+) (MNXM5; chebi:58349), C21H25N7O17P3, charge -3, SMILES NC(=O)C1=CC=C[N+]([C@@H]2O[C@H](COP(=O)([O-])OP(=O)([O-])OC[C@H]3O[C@@H](N4C=NC5=C4N=CN=C5N)[C@H](OP(=O)([O-])[O-])[C@@H]3O)[C@@H](O)[C@H]2O)=C1

The same reaction in each source database:
- KEGG: 2',7-Dihydroxy-4',5'-methylenedioxyisoflavone + NADPH + H+ <=> (-)-Sophorol + NADP+
- MetaCyc: (3R)-sophorol + NADP+ <= 2'-hydroxypseudobaptigenin + NADPH + H+
- ModelSEED: NADP + (-)-Sophorol = NADPH + 2 H+ + 2',7-Dihydroxy-4',5'-methylenedioxyisoflavone

Names: (-)-sophorol:NADP+ oxidoreductase; RXN-3766.n; 2'-hydroxyisoflavone reductase
EC numbers: 1.3.1.45 (2'-hydroxyisoflavone reductase)
Source identifiers: KEGG R07751, MetaCyc RXN-3766, ModelSEED rxn38373
MetaNetX MNXR111344
